MNXR205381: reaction in the MetaNetX namespace

Reaction: (S)-carnitine (MNXM1105736) [side 1] + (7Z)-Tetradec-7-enoylcarnitine (MNXM1504852) [side 2] = (S)-carnitine (MNXM1105736) [side 2] + (7Z)-Tetradec-7-enoylcarnitine (MNXM1504852) [side 1]
Mass and charge balanced. Transport between compartments.

The same reaction in each source database:
- VMH HMR_2616: L-Carnitine [cytosol] + Tetradecenoylcarnitine(7) [mitochondrion] => L-Carnitine [mitochondrion] + Tetradecenoylcarnitine(7) [cytosol]
- VMH HMR_2795: L-Carnitine [cytosol] + Tetradecenoylcarnitine(7) [endoplasmic reticulum] => L-Carnitine [endoplasmic reticulum] + Tetradecenoylcarnitine(7) [cytosol]
